sugar fermentation stimulation protein A
KEGG ortholog K06206
Symbol: sfsA

Functional classification:
* KEGG Orthology (KO) > Not Included in Pathway or Brite > Unclassified: metabolism > Carbohydrate metabolism

Genes in model organisms:
* Escherichia coli K-12 MG1655: sfsA
* Pseudomonas aeruginosa PAO1: PA4721
* Synechocystis sp. PCC 6803: sfsA

Cross-references:
* COG: COG1489

References:
* Kawamukai M et al. Nucleotide sequence and characterization of the sfs1 gene: sfs1 is involved in CRP*-dependent mal gene expression in Escherichia coli. J Bacteriol 173:2644-8 (1991) PMID:2013578
